polymethylated quercetin glucoside biosynthesis I-quercetin series (Chrysosplenium)

9 reactions in ModelSEED biochemistry, ordered through shared intermediates.

1. S-Adenosyl-L-methionine:3',4',5,7-tetrahydroxy-3-methoxyflavone 7-O-methyltransferase (rxn03633): S-Adenosyl-L-methionine + 3-O-Methylquercetin <=> S-Adenosyl-homocysteine + H+ + 3,7-Di-O-methylquercetin. EC 2.1.1.82
2. S-Adenosyl-L-methionine:3',4',5-trihydroxy-3,7-dimethoxyflavone 4'-O-methyltransferase (rxn02472): S-Adenosyl-L-methionine + 3,7-Di-O-methylquercetin <=> S-Adenosyl-homocysteine + H+ + 3,7,4'-Tri-O-methylquercetin. EC 2.1.1.83
3. unnamed reaction (rxn41587): O2 + 2-Oxoglutarate + 3,7,4'-Tri-O-methylquercetin => CO2 + Succinate + H+ + Oxyayanin B
4. 2'-hydroxy 3,7,4'-methylquercetin 3'-methyltransferase (rxn40660): S-Adenosyl-L-methionine + 2'-hydroxy 3,7,4'-trimethylquercetin <=> S-Adenosyl-homocysteine + H+ + 2'-hydroxy 3,7,3',4'-tetramethylquercetin
5. unnamed reaction (rxn46180): UDP-glucose + 2'-hydroxy 3,7,3',4'-tetramethylquercetin => UDP + H+ + 3,7,3',4'-tetramethylquercetin 2'-O-beta-D-glucoside. dG'0 -18.4 +/- 0.5 kcal/mol (eQuilibrator)
6. 3,7,4'-trimethylquercetin 2'-monooxygenase (rxn44467): NADPH + O2 + H+ + 3,7,4'-Tri-O-methylquercetin => H2O + NADP + 2'-hydroxy 3,7,4'-trimethylquercetin
7. 2'-hydroxy 3,7,4'-methylquercetin 2'-O-glucosyltransferase (rxn47778): UDP-glucose + 2'-hydroxy 3,7,4'-trimethylquercetin => UDP + H+ + 3,7,4'-trimethylquercetin 2'-O-beta-D-glucoside. dG'0 -18.4 +/- 0.5 kcal/mol (eQuilibrator)
8. 3,7,4'-methylquercetin 2'-O-glucoside 3'-O-methyltransferase (rxn46137): S-Adenosyl-L-methionine + 3,7,4'-trimethylquercetin 2'-O-beta-D-glucoside <=> S-Adenosyl-homocysteine + H+ + 3,7,3',4'-tetramethylquercetin 2'-O-beta-D-glucoside
9. 3,7,4,-methylquercetin 3'-O-methyltransferase (rxn46961): S-Adenosyl-L-methionine + 3,7,4'-Tri-O-methylquercetin <=> S-Adenosyl-homocysteine + H+ + 3,7,3',4'-tetra-O-methylquercetin

Classes: Flavonol Biosynthesis; Flavonoid Biosynthesis; Phenylpropanoid Derivative Biosynthesis; Secondary Metabolite Biosynthesis

Contained in: superpathway of polymethylated quercetin/quercetagetin glucoside biosynthesis (Chrysosplenium)